Identification of the Biosynthetic Pathway of Glycine Betaine That Is Responsible for Salinity Tolerance in Halophilic Thioalkalivibrio versutus D301
Identification of the Biosynthetic Pathway of Glycine Betaine That Is Responsible for Salinity Tolerance in Halophilic Thioalkalivibrio versutus D301. Mengshuang Liu, et al. Front Microbiol. 2022;13:875843. PMC9062515, F1

Glycine betaine biosynthetic pathways in microorganisms. (A) The choline oxidation pathway in E. coli. BetA, choline dehydrogenase; BetB, betaine-aldehyde dehydrogenase. (B) The glycine methylation pathway in H. halochloris. GSMT, glycine sarcosine N-methyltransferase; SDMT, sarcosine dimethylglycine N-methyltransferase.
